Organism: Escherichia coli K-12 MG1655
Source: RegulonDB 14.5
Regulator type: transcription factor
Targets: 5 genes (5 activated, 0 repressed, 0 both)
Site symmetry: inverted-repeat

Regulated transcription units and genes:
- isrC-flu (promoter flup, sigma70): isrC, CP4-44 prophage; small RNA IsrC; flu, CP4-44 prophage; self recognizing antigen 43 (Ag43) autotransporter
    activator; weak evidence (gene expression analysis; high-throughput rna-seq evidence). PMID 32419108
- smrB: smrB, ribosome rescue factor SmrB
    activator; weak evidence (high-throughput rna-seq evidence). PMID 32419108
- iraP: iraP, anti-adaptor protein IraP
    activator; weak evidence (gene expression analysis; high-throughput rna-seq evidence). PMID 32419108
- gadB: gadB, glutamate decarboxylase B
    activator; unrated evidence (luciferase reporter gene assay evidence). PMID 37909716

Regulon: YdcI regulon
Based on results with purified YdcI protein with a DNA probe in a gel shift assay, YdcI was shown to be a DNA-binding transcriptional repressor which negatively regulates its own expression in Salmonella enterica serovar Typhimurium . YdcI was confirmed as a TF through an integrated workflow comprised of computational prediction, knowledge-based classification, and experimental validation of candidate TFs at the genome scale . YdcI is involved in pH homeostasis and acetate metabolism . YdcI belongs to the LysR family of transcriptional regulators, which is found in a wide range of Gram-negative bacteria and is involved in a number of Salmonella enterica serovar Typhimurium phenotypes . YdcI regulates a number of genes involved in aspects of bacterial biology related to survival, stress responses, and cell interactions .
Encoded by: ydcI
Also called: YdcI
Active forms: YdcI
